L-histidine degradation into L-glutamate in Methylobacterium sp. (strain 4-46)

Class: Amino-acid degradation

Sub-pathway: N-formimidoyl-L-glutamate from L-histidine
Step 1 of 3: Histidine ammonia-lyase, gene hutH (M446_1653), UniProt B0UQ15, EC 4.3.1.3
  L-histidine = trans-urocanate + NH4(+) [RHEA:21232]
  Location: Cytoplasm
  Evidence for the pathway: by sequence model
Step 3 of 3: Imidazolonepropionase, gene hutI (M446_1654), UniProt B0UQ16, EC 3.5.2.7
  4-imidazolone-5-propanoate + H2O = N-formimidoyl-L-glutamate [RHEA:23660]
  Cofactors: Zn(2+), Fe(3+)
  Location: Cytoplasm
  Evidence for the pathway: by sequence model
